Organism: Schizosaccharomyces pombe
Source: Gene Ontology annotations (PomBase)

Targets (1):
- cut2 (SPBC14C8.01c), securin cut2: target of ubiquitin protein ligase activity, author statement, during or as part of mitotic anaphase A, positive regulation of mitotic sister chromatid separation, PMID 10651900

Protein: apc11
Regulator gene: SPAC343.03, anaphase-promoting complex ubiquitin -protein ligase E3 subunit Apc11
